Organism: Bos taurus
Type: enzyme
General function: Involved in nucleic acid binding

## Associated metabolites
trans-Aconitic acid; Zinc

Protein: ZNF346 protein (gene ZNF346, UniProt A7YWD0, BMDBP01767)